iSBO_1134: Nitrogen Metabolism
Organism: Shigella boydii Sb227
8 reactions and 13 genes.

- NADH + 2 Nitric oxide + 2 O2 → H+ + NAD+ + 2 Nitrate in the cytosol. Nitric oxide dioxygenase (EC 1.14.12.17), encoded by hmpA.
- NADPH + 2 Nitric oxide + 2 O2 → H+ + NADP+ + 2 Nitrate in the cytosol. Nitric oxide dioxygenase (EC 1.14.12.17), encoded by hmpA.
- H+ + NADH + 2 Nitric oxide → H2O + Nitrous oxide + NAD+ in the cytosol. NADH:flavorubredoxin oxidoreductase (EC 1.7.1.14), encoded by SBO_2808 and norW.
- Nitrate [periplasm] + Ubiquinol-8 [cytosol] → H2O [periplasm] + Nitrite [periplasm] + Ubiquinone-8 [cytosol]. Nitrate reductase (Ubiquinol-8), encoded by (napB and napA) and napC and napG and napH.
- 2 H+ [periplasm] + Nitrite [periplasm] + 3 Ubiquinol-8 [cytosol] → 2 H2O [periplasm] + Ammonium [periplasm] + 3 Ubiquinone-8 [cytosol]. Nitrite Reductase (Ubiquinole-8, periplasm), encoded by nrfA and nrfB and nrfC and nrfD.
- 2 H+ [periplasm] + 3 Menaquinol 8 [cytosol] + Nitrite [periplasm] → 2 H2O [periplasm] + 3 Menaquinone 8 [cytosol] + Ammonium [periplasm]. Nitrite Reductase (Menaquinole-8, periplasm), encoded by nrfA and nrfB and nrfC and nrfD.
- Menaquinol 8 [cytosol] + Nitrate [periplasm] → H2O [periplasm] + Menaquinone 8 [cytosol] + Nitrite [periplasm]. Nitrate reductase (Menaquinol-8) (periplasm) (EC 1.7.99.4), encoded by (napB and napA) and napC.
- H2O + 2 H+ + (-)-Ureidoglycolate → CO2 + Glyoxylate + 2 Ammonium in the cytosol. Ureidoglycolate hydrolase (EC 3.5.3.19, 3.5.1.116), encoded by ybbT.